Pathway figure: Altered L-Arginine Metabolic Pathways in Gastric Cancer: Potential Therapeutic Targets and Biomarkers
Paper: Altered L-Arginine Metabolic Pathways in Gastric Cancer: Potential Therapeutic Targets and Biomarkers. Iwona Bednarz-Misa, et al. Biomolecules. 2021 Aug;11(8):1086. PMC8395015, F1
Text mining of the figure suggests these Homo sapiens genes: DDAH2, DDAH1, NOS2, ARG1, ARG2, ASL, ASS1, ODC1

Caption: Overview of metabolic pathways of L-arginine. Pathway players not investigated in the current study are indicated by the grey color, while the analyzed pathway metabolites are depicted in rectangular frames, and enzymes in elliptical frames. Inhibitory effects are marked by black blunt-ended arrows—dashed if the effect is weak. ADMA, asymmetric dimethylarginine; SDMA, symmetric dimethylarginine; DMA, dimethylamine; ASL, argininosuccinate lyase; ARG1,2, arginase 1 and 2; ASS1, argininosuccinate synthase 1; CATs, cationic amino acid transporters; DDAH1,2, dimethylarginine dimethylaminohydrolase 1 and 2; NO, nitric oxide; NOS2, nitric oxide synthase 2; ODC1, ornithine decarboxylase 1; PRMT, protein arginine methyltransferase.
